MNXR180914: UDP-galactose:hydroxyproline 1,4-alpha-D-galactosyltransferase

Reaction: UDP (MNXM1102128) + Hyp(4-a1)Gal (MNXM149070) = UDP-alpha-D-galactose (MNXM1104754) + trans-4-hydroxy-L-proline (MNXM736064)
Not balanced or not checked.
Compounds:
- UDP (MNXM1102128; chebi:58223), C9H11N2O12P2, charge -3, SMILES O=C1C=CN([C@@H]2O[C@H](COP(=O)([O-])OP(=O)([O-])[O-])[C@@H](O)[C@H]2O)C(=O)N1
- Hyp(4-a1)Gal (MNXM149070; biggM:4hprogal)
- UDP-alpha-D-galactose (MNXM1104754; chebi:66914), C15H22N2O17P2, charge -2, SMILES O=C1C=CN([C@@H]2O[C@H](COP(=O)([O-])OP(=O)([O-])O[C@H]3O[C@H](CO)[C@H](O)[C@H](O)[C@H]3O)[C@@H](O)[C@H]2O)C(=O)N1
- trans-4-hydroxy-L-proline (MNXM736064; chebi:58375), C5H9NO3, charge 0, SMILES O=C([O-])[C@@H]1C[C@@H](O)C[NH2+]1

The same reaction in each source database:
- BiGG A4GALT (UDP-galactose:hydroxyproline 1,4-alpha-D-galactosyltransferase): UDP C9H11N2O12P2 + Hyp(4-a1)Gal = UDPgalactose + Trans 4 Hydroxy L proline C5H9NO3
- ModelSEED rxn35333 (UDP-galactose:hydroxyproline 1,4-alpha-D-galactosyltransferase; R_A4GALT): UDP-galactose + trans-4-Hydroxy-L-proline = UDP + Hyp(4-a1)Gal
